Regulatory mechanism of GlcNAc-induced cell death in C. albicans
N-Acetylglucosamine-Induced Cell Death in Candida albicans and Its Implications for Adaptive Mechanisms of Nutrient Sensing in Yeasts. Han Du, et al. mBio. 2015 Sep-Oct;6(5):e01376-15. PMC4600118, F8

Regulatory mechanism of GlcNAc-induced cell death in C. albicans. GlcNAc constitutively activates the Ras1-cAMP signaling and GlcNAc catabolic pathways. This activation leads to high activity of mitochondrial metabolism, which is a major source of ROS. The Candida-specific mitochondrial protein Mcu1 is a master regulator of GlcNAc sensing and metabolism. The Mac1 transcription factor is also involved in the regulation of mitochondrial metabolism (the TCA cycle pathway) and the production of ROS. Toxic ROS functions as a major fungicidal agent, and its accumulation ultimately leads to cell death.
